Pathway: dimethylallyl diphosphate biosynthesis
Organism: Chlamydia muridarum (strain MoPn / Nigg)

Class: Isoprenoid biosynthesis

Sub-pathway: dimethylallyl diphosphate from (2E)-4-hydroxy-3-methylbutenyl diphosphate
Step 1 of 1: 4-hydroxy-3-methylbut-2-enyl diphosphate reductase, gene ispH (TC_0249), UniProt Q9PL59, EC 1.17.7.4
  isopentenyl diphosphate + 2 oxidized [2Fe-2S]-[ferredoxin] + H2O = (2E)-4-hydroxy-3-methylbut-2-enyl diphosphate + 2 reduced [2Fe-2S]-[ferredoxin] + 2 H(+) [RHEA:24488]
  dimethylallyl diphosphate + 2 oxidized [2Fe-2S]-[ferredoxin] + H2O = (2E)-4-hydroxy-3-methylbut-2-enyl diphosphate + 2 reduced [2Fe-2S]-[ferredoxin] + 2 H(+) [RHEA:24825]
  Cofactors: [4Fe-4S] cluster
  Evidence for the pathway: by sequence model
